The 8TMS Putative Permease (8-PP) Family (TC 9.B.107)

Transporter Classification Database family. Class 9: Incompletely Characterized Transport Systems; subclass 9.B: Putative transport proteins.

The proteins of the 8-PP family often have 8TMSs although other (larger) topologies are observed. With a single iteration, BLAST brings up lists that show extensive sequence similarity with proteins in established families including ACR3 (2.A.59) and ABC (3.A.1.14). The significance of these last observations has not been investigated.